EC 4.6.1.18: pancreatic ribonuclease (BRENDA) (part 5 of 9)
Molecular weight in Bos taurus: 13680 Da (pancreas, amino acid composition) [Richards 1971, Leone 1977, Moore 1973]; 14000 Da (2 * 14000, seminal plasma, SDS-PAGE under reducing conditions) [Leone 1977]; 27200 Da (seminal plasma, amino acid composition) [Leone 1977]; 15000 Da [Weickmann 1981]; 13683 Da (1 * 13683, pancreas) [Moore 1973]; 15000 Da (pancreas, ultracentrifugation) [Beintema 1973]; 13640 Da (N34A mutant, mass spectrometry) [Chatani 2000]; 13680 Da (type I isoenzyme, mass spectrometry) [Chatani 2000]; 13850-15310 Da (type II isoenzyme, multiple mass peaks, mass spectrometry) [Chatani 2000]; 13680 Da (amino acid sequence) [Chatani 2001b]; 13590 Da (mutant enzyme Y73A, MALDI-TOF/TOF mass spectrometry) [Vila 2009]; 13590 Da (mutant enzyme Y97A, MALDI-TOF/TOF mass spectrometry) [Vila 2009]; 13600 Da (mutant enzyme Y25A, MALDI-TOF/TOF mass spectrometry) [Vila 2009]; 13610 Da (mutant enzyme F120A, MALDI-TOF/TOF mass spectrometry) [Vila 2009]; 13610 Da (mutant enzyme F46A, MALDI-TOF/TOF mass spectrometry) [Vila 2009]; 13610 Da (mutant enzyme F8A, MALDI-TOF/TOF mass spectrometry) [Vila 2009]; 13620 Da (mutant enzyme K7A, MALDI-TOF/TOF mass spectrometry) [Vila 2009]; 13620 Da (mutant enzyme M13A, MALDI-TOF/TOF mass spectrometry) [Vila 2009]; 13620 Da (mutant enzyme M30A, MALDI-TOF/TOF mass spectrometry) [Vila 2009]; 13620 Da (mutant enzyme Q28A, MALDI-TOF/TOF mass spectrometry) [Vila 2009]; 13620 Da (mutant enzyme T87A, MALDI-TOF/TOF mass spectrometry) [Vila 2009]; 13630 Da (mutant enzyme Y97L, MALDI-TOF/TOF mass spectrometry) [Vila 2009]; 13640 Da (mutant enzyme D53A, MALDI-TOF/TOF mass spectrometry) [Vila 2009]; 13640 Da (mutant enzyme L35A, MALDI-TOF/TOF mass spectrometry) [Vila 2009]; 13640 Da (mutant enzyme L51A, MALDI-TOF/TOF mass spectrometry) [Vila 2009]; 13650 Da (mutant enzyme F46L, MALDI-TOF/TOF mass spectrometry) [Vila 2009]; 13650 Da (mutant enzyme F8L, MALDI-TOF/TOF mass spectrometry) [Vila 2009]; 13650 Da (mutant enzyme M79A, MALDI-TOF/TOF mass spectrometry) [Vila 2009]; 13660 Da (mutant enzyme V43A, MALDI-TOF/TOF mass spectrometry) [Vila 2009]; 13670 Da (mutant enzyme Y25F, MALDI-TOF/TOF mass spectrometry) [Vila 2009]
pH optimum in Bos taurus: 7-7.5 [Anfinsen 1961]; 7.8 (seminal plasma) [Leone 1977]; 9.5 (assay at) [Wang 2006a]; 6.5 (25°C) [Allgaier 2010]; 5 (assay at) [Vottariello 2010, Amiri 2012]; 7.5 (assay at) [Debnath 2010, Samanta 2011]; 7.4 (assay at) [Fiorini 2014]; 7 (assay at) [Sakaue 2017]
pH range in Bos taurus: 7-7.8 [Anfinsen 1961]
Temperature optimum in Bos taurus: 25 °C (assay at) [Vottariello 2010, Debnath 2010, Samanta 2011, Amiri 2012, Sakaue 2017]; 37 °C (assay at) [Fiorini 2014]
pH stability in Bos taurus: 7-9 (maximum conformational stability to urea and guanidine hydrochloride denaturation) [Pace 1990]; 2 (activity remains below pH 2) [Anfinsen 1961]
Thermal stability in Bos taurus: 35-40 °C (outer shell of ribonuclease structure begins to unfold, steps in pathway of thermal unfolding) [Matheson 1979]; type I isoenzyme, Tm of 59°C. Type II isoenzyme, Tm of 53°C [Chatani 2000]; mutant enzymes are less stable than the wild type enzyme [Chatani 2001a]; des-124, des-(123-124), des-(122-124) mutants are 3-6°C less stable to thermal denaturation with respect to the wild type enzyme. des-(121-124) mutant is 14°C less stable to thermal denaturation with respect to the wild type enzyme [Fujii 2002]; His12 mutants enzymes show low thermal stability, with a Tm of 45ºC. Wild type enzyme and His119 mutant show a Tm of 61ºC [Tanimizu 2002]; two distinct dimeric forms. In one dimer (AA-CS), the two monmomers swap the C-terminal beta-strand (residues 116-124), while in the other (AA-NS) the two monomers mutually exchange the N-terminal alpha-helix. Thermal denaturation of both dimers can be described by a two-step dissociation/unfolding mechanism. The structural determinants for the higher stability of AA-NS should reside in its open interface [Bucci 2005]; 4-chlorobutan-1-ol induces reversible thermal transition in ribonuclease A at low concentrations, irreversible at intermediate concentrations (50-250 mM) and again reversible transitions at further higher concentrations of the alcohol (250-400 mM) [Mehta 2004]; explicit-solvent molecular dynamics simulations up to the melting temperature of 64°C. Between 37°C and 47°C, there is a small but significant decrease in the number of native contacts, beta-sheet hydrogen bonding, and deviation of backbone conformation, and an increase in the number of non-native contacts. At 57°C and 67°C, a non-native helical segment of residues 15-20 forms [Merkley 2008]; heat and pressure produce only slightly different energetic changes in the unfolded state of enzyme. Stability differences in mutants can be attributed to both hydrophobic interactions and packing density [Font 2006a]; 43.1 °C (melting temperature, mutant I106A) [Font 2006a]; 43.3 °C (melting temperature, mutant V108A) [Font 2006a]; 45 °C (melting temperature, mutant V47A) [Font 2006a]; 47.7 °C (melting temperature, mutant I107A) [Font 2006a]; 47.7 °C (melting temperature, mutant I81A) [Font 2006a]; 48.7 °C (melting temperature, mutant V57A) [Font 2006a]; 49.8 °C (melting temperature, mutant V54A) [Font 2006a]; 52.5 °C (melting temperature, mutant V118A) [Font 2006a]; 54.8 °C (melting temperature, mutant V116A) [Font 2006a]
Thermal stability in Bos taurus: 58 °C (melting temperature, wild-type) [Font 2006a]; 58.1 °C (melting temperature, mutant V63A) [Font 2006a]; analysis of conformational changes by picosecond time-resolved fluorescence of the six tyrosine residues. Upon thermal or chemical unfolding only Y25, Y92, and Y76 undergo significant displacement from their nearest -SS- bridge. A single unfolding event around 59°C affects all these residues similarly [Noronha 2007]; 64.2 °C (melting temperature of complex with human ribonuclease inhibitor) [Johnson 2006]; 68.6 °C (melting temperature of complex with bovine ribonuclease inhibitor) [Johnson 2006]; analysis of thermal unfolding shows a step-wise thermal denaturation mechanism in which the structural adjustment of the N-terminal and the opening of the central structure come before the main unfolding process. Non-native turns form along with the unfolding of the native structures. The central region is the most stable part [Zhang 2006]; 65 °C (antibodies against native RNase or against RNase N-terminal dodecapeptide are effective in lowering aggregation at 65°C) [Younus 2006]; Fourier transformation study of thermal denaturation in D2O solution, using sample-sample two-dimensional correlation spectroscopy and principal component analysis. Enzyme undergoes a pretransition at 46°C as well as a main transition at 66°C [Wang 2006b]; 40-70 °C (oligomers have similar thermal stability to that of monomeric enzyme, suggesting that the main limiting factor in RNase A stability is the tertiary, rather than quaternary structure) [Pearce 2009]; The thermal stability of ribonuclease A and its variants is investigated by circular dichroism spectroscopy measurements. Thermal unfolding proves to be reversible and follows a two-state transition model as judged from the fit of the data. While H105C/V124C-ribonuclease A, the variant with the disulfide bond homolog to onconase is as stable as ribonuclease A and A4C/V118C- and V43C/R85C-ribonuclease A are more stable than ribonuclease A, R10C/R33C-, I107C/A122C-, and particularly M30C/N44C-ribonuclease A are destabilized in comparison to ribonuclease A [Pecher 2009]; 45-66 °C (thermal denaturation temperatures Tm of enzyme mutant P114A, wild-type enzyme RNase A, and N- and C-swapped dimers of the two proteins, overview) [Merlino 2012]; L-arginine suppresses heat-induced deamidation and beta-elimination at 98°C, resulting in the suppression of thermal inactivation of bovine pancreas ribonuclease A. Poly(ethylene glycol) with molecular weight 1000 acts as a thermoinactivation suppressor for the protein, especially at higher protein concentrations, while Arg was not effective at higher protein concentrations. Amphiphilic poly(ethylene glycol) and poly(vinylpyrolidone) inhibit intermolecular collision of thermally denatured proteins by preferential interaction with thermally denatured proteins, resulting in the inhibition of intermolecular disulfide exchange, molecular mechanism, overview [Tomita 2012]
Thermal stability in Bos taurus: 85 °C (thermal denaturation of RNase A, alone or in the presence of cationic gemini surfactants, is reversible) [Amiri 2012]
Stability in Bos taurus: -20°C, phosphate buffer, no salts stabilize [Richards 1971]; Cu2+, binding of Cu2+ lowers stability to thermal and urea denaturation [Richards 1971]; urea, denaturation, urea interferes with interhydrophobic interactions by affecting the water molecules [Richards 1971, Ahmad 1983, Lin 1983, Ahmad 1979, Gerlsma 1976]; Zn2+, binding of Zn2+ lowers stability to thermal and urea denaturation [Richards 1971]; 2 M guanidine, activity remains [Anfinsen 1961]; 8 M urea, activity remains [Anfinsen 1961]; methanol has no effect of refolding properties [Fink 1988]; guanidine hydrochloride causes denaturation [Ahmad 1983]; LiBr causes denaturation [Ahmad 1983]; LiCl, denaturation [Ahmad 1983, Ahmad 1979]; LiClO4, denaturation [Ahmad 1983, Ahmad 1979]; 5% trichloroacetic acid partially inactivates [Sagar 1983]; trichloroacetic acid [Sagar 1983]; urea, low concentrations of salts, CaCl2, LiClO4 or LiCl, stabilize against urea denaturation at higher concentration they destabilize [Ahmad 1979]; two distinct dimeric forms. In one dimer (AA-CS), the two monmomers swap the C-terminal beta-strand (residues 116-124), while in the other (AA-NS) the two monomers mutually exchange the N-terminal alpha-helix. The two dimers are metastable and dissociate spontaneously to monomers with different kinetics [Bucci 2005]; 4-chlorobutan-1-ol induces reversible thermal transition in ribonuclease A at low concentrations, irreversible at intermediate concentrations (50-250 mM) and again reversible transitions at further higher concentrations of the alcohol (250-400 mM) [Mehta 2004]; oligomers have similar thermal stability to that of monomeric enzyme, suggesting that the main limiting factor in RNase A stability is the tertiary, rather than quaternary structure [Pearce 2009]; calculation of thermodynamic parameters from thermally induced unfolding curves [Vila 2009]
Storage in Bos taurus: -20°C or -70°C, loss of activity [Corbishley 1984]
Organic solvents in Bos taurus: thermal transition temperature in various solvents [Richards 1971]; acetic acid (lyophilization of enzyme from 40% acetic acid solution leads to formation of several three-dimensional domain-swapped oligomers, dimers, trimers, tetramers, pentamers. Hexamers, and traces of high-order oligomers. Modeling of terameric structure and of larger multimers) [Cozza 2008]; The conformation of ribonuclease A in 40% acetic acid is found to be mostly but not completely unfolded. All X-Pro bonds are predominantly in the trans conformation and the hydrophobic core and the beta-sheet structure unfold completely. However, three alpha-helices are partly populated in ribonuclease A in 40% acetic acid in approximately the same positions as the three native helices. [Lopez-Alonso 2010]; urea (no helical structure is found in 8 M urea at pH 2.5, ribonuclease A can oligomerize after thorough unfolding in concentrated solutions of urea, followed by a gel filtration step, which exchanges the denaturant for a refolding buffer. The yield of ribonuclease A oligomers depends on the logarithm of ribonuclease A concentration during refolding.) [Lopez-Alonso 2010]; guanidine-HCl (real-time photo-CIDNP spectra from guanidine-HCl refolding experiments) [Day 2009]; urea (photo-CIDNP NMR spectroscopy for monitoring of the real-time refolding of ribonuclease A following dilution from a high concentration of urea denaturant) [Day 2009]
Crystal structure in Bos taurus: in complex with inhibitor cytidine-N(3)-oxide 2'-phosphate [Palmer 1984]; purification [Moore 1973]; in complex with Cu2+ and Ni2+ [Balakrishnan 1997]; 3D domain-swapped dimer [Liu 1998]; hanging drop vapor diffusion method [Kadonosono 2003]; hanging-drop vapor-diffusion method [Chatani 2002]; crystallization in presence of 2'-deoxycitidylyl(3'-5')-2'-deoxyadenosine at 4°C by using sitting drop vapor diffusion method. Crystal structure of the MxM isomer of the enzyme in the non-covalent dimer form, carboxyamidomethylated at residues Cys31 and Cys32, in a complex with 2'-deoxycitidylyl(3'-5')-2'-deoxyadenosine [Sica 2004]; ammonium sulfate precipitation, crystal structure of the cis-Pro to Gly variant P114G, structure solved at 2.0 A resolution, space group: P4(3)2(1)2 [Schultz 2005]; at 1.33 A resolution, space group P31. Structure contains two molecules of nucleotide per enzyme molecule, one in the active site cleft in the productive binding mode, the other occupies the pyrimidine-specific binding site in a non-productive mode [Larson 2007]; explicit-solvent molecular dynamics simulations up to the melting temperature of 64°C. Between 37°C and 47°C, there is a small but significant decrease in the number of native contacts, beta-sheet hydrogen bonding, and deviation of backbone conformation, and an increase in the number of non-native contacts. At 57°C°C and 67°C, a non-native helical segment of residues 15-20 forms [Merkley 2008]; in complex with inhibitor 3-N-piperidine-4-carboxyl-3-deoxy-ara-uridine at 1.7 A resolution. Two inhibitor molecules bind in the central cavity of enzyme, the first occupying the purine-preferring site, and the second molecule binding to the carboxyl group at the pyrimidine recognition site [Leonidas 2006]; multi-ns molecular dynamics simulations of enzyme in complex with inhibitor 5'-phospho-2'-deoxyuridine-3-pyrophosphate (P-5)-adenosine-3-phosphate. The adenylate 5'-beta-phosphate binding position and the adenosine syn orientation constitute robust structural features in the complex [Polydoridis 2007]; circular dichroism study on the conformation of enzyme in a miniemulsion. The addition of poly(vinyl alcohol) as a co-surfactant is effective in preserving the protein structural integrity [Tan 2007b]; pressure tuning hole burning experiments using the UV-absorbing tyrosine residues. Ribonuclease A protein stays intact upon cooling to 2 K. Its various tyrosine sites show characteristic features which can be resolved in pressure tuning hole burning spectra. Reducing the sulfur bridges leads to a loss of the individual features, and the sites become alike. The respective compressibility is reduced by more than a factor of 2 and comes close to the value of free tyrosine in solution. Compared to the reduction of the sulfur bridges, the influence of guanidinium hydrochloride on the pressure tuning behavior is less pronounced [Schnell 2006]
Crystal structure in Bos taurus: data of enzyme dimer composed of monomeric units covalently linked by a single amide bond between the side-chains of residues K66 and E9 by incubation of a lyophilized preparation of enzyme under vacuum at 85°C. Procedure does not induce a significant conformational change [Simons 2007]; mutant V43C/R85C at 1.6 A resolution. Residues V43 and R85 are not involved in the folding/unfolding transition states ensemble, and residues A4 and V118 may form non-native contacts [Pradeep 2007]; neutron crystallographic analysis of phosphate-free bovine pancreatic RNase A, 50% tert-butyl alcohol, temperature 298 K, then the crystal is soaked in heavy water solution, pH 6.2, for two months, BATCH, space group P1211, resolution 1.7 A, His12 acts mainly as a general base in the catalytic process of Rnase A, numerous other distinctive structural features such as the hydrogen positions of methyl groups, hydroxyl groups, prolines, asparagines and glutamines are also determined [Yagi 2009]; vapor-diffusion, hanging-drop, PEG 4000, sodium citrate, pH 5.5, temperature 289 K, ribonuclease A-uridine 5 phosphate complex, resolution 1.39 A, space group C121, ribonuclease A-uridine 5 diphosphate complex, resolution 1.40 A, space group C121 [Tsirkone 2009]; bovine pancreatic ribonuclease A is crystallized from a mixture of small molecules containing basic fuchsin, tobramycin and uridine 5-monophosphate. Solution of the crystal structure reveals that the enzyme is selectively bound to uridine 5-monophosphate, with the pyrimidine ring of uridine 5-monophosphate residing in the pyrimidine-binding site at Thr45, description of the mode of binding of the nucleotide to the enzyme, crystal structure of bovine pancreatic ribonuclease complexed with uridine-5-monophosphate at 1.60 A resolution, 0.1 M HEPES buffer, reservoir of 25% PEG3350 in water, droplets are 5-10 mM in basic fuchsin, tobramycin, uridine-5-monophosphate and 1 mM in ribonuclease A, pH 7.0, vapor diffusion, sitting drop, temperature 298 K [Larson 2010]; hanging-drop/vapor-diffusion method, 20% PEG 4000, 0,02 M sodium citrat buffer, pH 5.5, 16°C, pancreatic ribonuclease A-5’-ATP complex, resolution 1.70 A, pancreatic ribonuclease A-P3-bis(5’-adenosyl) triphosphate complex, resolution 2.40 A, pancreatic ribonuclease A-NADPH complex, resolution 1.70 A, pancreatic ribonuclease A-NADP complex, resolution 1.70 A, pancreatic ribonuclease A-pyrophosphte ion complex, resolution 1.80 A, space group C121 [Holloway 2009]
Crystal structure in Bos taurus: vapor diffusion, hanging drop, PEG 4000, sodium citrate, pH 5.5, 289 K, space group C121,ribonuclease A-1-{5-deoxy-5-[4-(ethoxycarbonyl)piperidin-1-yl]-alpha-L-arabinofuranosyl}pyrimidine-2,4(1H,3H)-dione complex, resolution 1.58 A, ribonuclease A-1-(5-deoxy-5-morpholin-4-yl-alpha-L-arabinofuranosyl)pyrimidine-2,4(1H,3H)-dione, resolution 1.60 A, ribonuclease A-1-(5-deoxy-5-piperidin-1-yl-alpha-L-arabinofuranosyl)pyrimidine-2,4(1H,3H)-dione, resolution 1.60 A, ribonuclease A-1-(5-deoxy-5-pyrrolidin-1-yl-alpha-L-arabinofuranosyl)pyrimidine-2,4(1H,3H)-dione, resolution 1.60 A, ribonuclease A-5-deoxy-5-piperidin-1-ylthymidine, resolution 1.72 A, ribonuclease A-1-(2,5-dideoxy-5-pyrrolidin-1-yl-beta-L-erythro-pentofuranosyl)-5-methylpyrimidine-2,4(1H,3H)-dione, resolution 1.98 A [Samanta 2009]; multiple solvent crystal structures, vapor diffusion, hanging drop, PEG 4000, sodium citrate, pH 5.0, temperature 291 K, crystal structure of crosslinked ribonuclease A, resolution 1.65 A, crosslinked crystals are then transferred with a cryo-loop to new drops containing stabilization buffer and an organic solvent and allowed to soak for 1-2 h at room temperature. Soaked crystals are then collected, cryo-protected by dunking in stabilization buffer containing 20% glycerol, and flash frozen in liquid nitrogen, crystal structure of ribonuclease A in 50% dimethylformamide, resolution 1.84 A, crystal structure of ribonuclease A in 50% dioxane, resolution 1.95 A, crystal structure of ribonuclease A in 70% dimethyl dulfoxide, resolution 1.76 A, crystal structure of ribonuclease A in 70% 1,6-hexanediol, resolution 2.00 A, crystal structure of ribonuclease A in 70% isopropanol, resolution 2.02 A, crystal structure of ribonuclease A in 70% t-butanol, resolution 1.68 A, crystal structure of ribonuclease A in 50% trifluoroethanol, resolution 1.93 A, crystal structure of ribonuclease A in 1 M trimethylamine N-oxide, resolution 1.68 A, crystal structure of ribonuclease A in 50% R,S,R-bisfuranol, resolution 1.76 A, comparison of the multiple solvent crystal structures with inhibitor-bound crystal structures of ribonuclease A reveals that the organic solvent molecules identify key interactions made by inhibitor molecules, highlighting ligand binding hot-spots in the active site, investigation of plasticity, hydration and clustering of organic solvent molecules in the active site [Dechene 2009]; hanging drop vapor diffusion method, ammonium sulfate, sodium chloride, sodium acetate, pH 6.0, crystal structure of bovine pancreatic ribonuclease A (wild-type), resolution 1.60 A, crystal structure of bovine pancreatic ribonuclease A variant V47A, resolution 1.60 A, crystal structure of bovine pancreatic ribonuclease A variant V54A, resolution 1.60 A, crystal structure of bovine pancreatic ribonuclease A variant V57A, resolution 1.60 A, crystal structure of bovine pancreatic ribonuclease A variant I81A, resolution 2.0 A, crystal structure of bovine pancreatic ribonuclease A variant I106A, resolution 1.40 A, crystal structure of bovine pancreatic ribonuclease A variant V108A, resolution 1.60 A, space group P3221 [Kurpiewska 2009]
Crystal structure in Bos taurus: comparison of mutant crystal structures, PDB IDs 3RSK, 1A5P, and 1C9V, with the wild-type structure, PBD ID 1FS3, overview [Graham 2011]; ribonuclease A in complex with thymidine 3'-monophosphate, hanging drop vapor diffusion method, 0.002 ml of 80 mg/ml protein in 20% ethanol and 20% acetic acid at pH 5.5, is mixed with 0.004 ml of 3'-TMP dissolved in a mother liquor solution of 20% ammonium sulfate and 2 M sodium chloride at pH 5.5, room temperature, 1 week, X-ray diffraction structure determination and analysis at 1.55 A resolution, molecular replacement, modelling [Doucet 2010]; purified enzyme mutant P114A in monomeric and dimeric form, for the monomeric enzyme hanging drop vapour diffusion method is used mixing of 24 mg/ml protein with reservoir solution containing 35% w/v ammonium sulfate, 50% v/v of saturated NaCl, and 0.1 M acetate buffer, pH 6.6, 20°C, 1 week, for the dimeric enzyme sitting drop vapour diffusion method is used with 15 mg/ml protein mixed with precipitation solution containing 17-19% w/v PEG 20000, 0.1 M cacodylate buffer, pH 6.5, 100-150 mg/ml of trehalose, and 11 mM of 2'-deoxycytidylyl(3',5')-2'-deoxyguanosine, a few days, 20°C, X-ray diffraction structure determination and analysis at 2.10 A and 2.18 A resolution, respectively, molecular replacement [Merlino 2012]; crystal structure analysis, PDB ID 3DJX [Gagne 2013]; structural investigation of ribonuclease A conformational preferences using high pressure protein crystallography [Kurpiewska 2016]; purified platinated monomeric enzyme, obtained upon RNase A incubation in 1:10 protein to metallodrug ratio, is crystallized at 25°C using the hanging drop vapor diffusion method [Picone 2015]

References:
[Pace 1990] Pace, C.N.; Laurents, D.V.; Thomson, J.A. pH Dependence of the urea and guanidine hydrochloride denaturation of ribonuclease A and ribonuclease T1 (1990), Biochemistry, 29, 2564-2572.
[Richards 1971] Richards, F.M.; Wyckoff, H.W. Bovine pancreatc ribonuclease (1971), The Enzymes, 3rd Ed. (Boyer, P. D. , ed. ), 4, 647-806.
[Anfinsen 1961] Anfinsen, C.B.; White, F.H. The ribonucleases: occurence, structure and properties (1961), The Enzymes, 2nd Ed. (Boyer, P. D. ; Lardy, H. ; Myrbäck, K. , eds. ), 5, 95-122.
[Fink 1988] Fink, A.L.; Anderson, W.D.; Hattersley, J.E.; Lustig, B.S. The effect of methanol and temperature on the kinetics of refolding of ribonuclease A (1988), FEBS Lett., 236, 190-194.
[Corbishley 1984] Corbishley, T.P.; Johnson, P.J.; Williams, R. Serum ribonuclease (1984), Methods Enzym. Anal. , 3rd Ed. (Bergmeyer, H. U. , ed. ), 4, 134-143.
[Palmer 1984] Palmer, R.A.; Moss, D.S.; Haneef, I.; Borkakoti, N. An X-ray refinement study on the binding of ribonuclease-A to cytidine-N(3)-oxide 2'-phosphate (1984), Biochim. Biophys. Acta, 785, 81-88.
[Ahmad 1983] Ahmad, F. Free energy changes in ribonuclease A denaturation. Effect of urea, guanidine hydrochloride, and lithium salts (1983), J. Biol. Chem., 258, 11143-11146.
[Sagar 1983] Sagar, A.J.; Pandit, M.W. Denaturation studies on bovine pancreatic ribonuclease. Effect of trichloroacetic acid (1983), Biochim. Biophys. Acta, 743, 303-309.
[Lin 1983] Lin, L.N.; Brandts, J.F. Mechanism for the unfolding and refolding of ribonuclease A. Simulations using a simple model with no structural intermediates (1983), Biochemistry, 22, 573-580.
[Ahmad 1979] Ahmad, F.; Bigelow, C.C. The denaturation of ribonuclease A by combinations of urea and salt denaturants (1979), J. Mol. Biol., 131, 607-617.
[Matheson 1979] Matheson, R.R.; Scheraga, H.A. Steps in the pathway of the thermal unfolding of ribonuclease A. A nonspecific photochemical surface-labeling study (1979), Biochemistry, 18, 2437-2445.
[Leone 1977] Leone, E.; D'Alessio, G.; Biochem. Soc. Trans. 5, 466-470 (1977) Structure and properties of seminal ribonuclease
[Weickmann 1981] Weickmann, J.L.; Elson, M.; Glitz, D.G. Purification and characterization of human pancreatic ribonuclease (1981), Biochemistry, 20, 1272-1278.
[Moore 1973] Moore, S.; Stein, W.H. Chemical structures of pancreatic ribonuclease and deoxyribonuclease (1973), Science, 180, 458-464.
[Beintema 1973] Beintema, J.J.; Campagne, R.N.; Gruber, M. Rat pancreatic ribonuclease. I. Isolation and properties (1973), Biochim. Biophys. Acta, 310, 148-160.
[Gerlsma 1976] Gerlsma, S.Y.; Stuur, E.R. The effects from combining urea and an alcohol on the heat-induced reversible denaturation of ribonuclease (1976), Int. J. Pept. Protein Res., 8, 3-12.
[Balakrishnan 1997] Balakrishnan, R.; Ramasubbu, N.; Varughese, K.I.; Parthasarathy, R. Crystal structures of the copper and nickel complexes of RNase A: metal-induced interprotein interactions and identification of a novel copper binding motif (1997), Proc. Natl. Acad. Sci. USA, 94, 9620-9625.
[Liu 1998] Liu, Y.; Hart, P.J.; Schlunegger, M.P.; Eisenberg, D. The crystal structure of a 3D domain-swapped dimer of RNase A at a 2.1-A resolution (1998), Proc. Natl. Acad. Sci. USA, 95, 3437-3442.
[Kadonosono 2003] Kadonosono, T.; Chatani, E.; Hayashi, R.; Moriyama, H.; Ueki, T. Minimization of cavity size ensures protein stability and folding: structures of Phe46-replaced bovine pancreatic RNase A (2003), Biochemistry, 42, 10651-10658.
[Chatani 2000] Chatani, E.; Tanimizu, N.; Ueno, H.; Hayashi, R. Expression of soluble bovine pancreatic ribonuclease A in Pichia pastoris and its purification and characterization (2000), Biosci. Biotechnol. Biochem., 64, 2437-2444.
[Chatani 2001a] Chatani, E.; Tanimizu, N.; Ueno, H.; Hayashi, R. Structural and functional changes in bovine pancreatic ribonuclease A by the replacement of Phe120 with other hydrophobic residues (2001), J. Biochem., 129, 917-922.
[Fujii 2002] Fujii, T.; Ueno, H.; Hayashi, R. Significance of the four carboxyl terminal amino acid residues of bovine pancreatic ribonuclease A for structural folding (2002), J. Biochem., 131, 193-200.
[Chatani 2001b] Chatani, E.; Hayashi, R. Functional and structural roles of constituent amino acid residues of bovine pancreatic ribonuclease A (2001), J. Biosci. Bioeng., 92, 98-107.
[Tanimizu 2002] Tanimizu, N.; Ueno, H.; Hayashi, R. Replacement of His12 or His119 of bovine pancreatic ribonuclease A with acidic amino acid residues for the modification of activity and stability (2002), J. Biosci. Bioeng., 94, 39-44.
[Chatani 2002] Chatani, E.; Hayashi, R.; Moriyama, H.; Ueki, T. Conformational strictness required for maximum activity and stability of bovine pancreatic ribonuclease A as revealed by crystallographic study of three Phe120 mutants at 1.4 A resolution (2002), Protein Sci., 11, 72-81.
[Bucci 2005] Bucci, E.; Vitagliano, L.; Barone, R.; Sorrentino, S.; D'Alessio, G.; Graziano, G. On the thermal stability of the two dimeric forms of ribonuclease A (2005), Biophys. Chem., 116, 89-95.
[Mehta 2004] Mehta, R.; Kundu, A.; Kishore, N. 4-Chlorobutanol induces unusual reversible and irreversible thermal unfolding of ribonuclease A: thermodynamic, kinetic, and conformational characterization (2004), Int. J. Biol. Macromol., 34, 13-20.
[Sica 2004] Sica, F.; Di Fiore, A.; Merlino, A.; Mazzarella, L. Structure and stability of the non-covalent swapped dimer of bovine seminal ribonuclease: an enzyme tailored to evade ribonuclease protein inhibitor (2004), J. Biol. Chem., 279, 36753-36760.
[Schultz 2005] Schultz, D.A.; Friedman, A.M.; White, M.A.; Fox, R.O. The crystal structure of the cis-proline to glycine variant (P114G) of ribonuclease A (2005), Protein Sci., 14, 2862-2870.
[Larson 2007] Larson, S.B.; Day, J.S.; Cudney, R.; McPherson, A. A new crystal form of bovine pancreatic RNase A in complex with 2-deoxyguanosine-5-monophosphate (2007), Acta Crystallogr. Sect. F, F63, 728-733.
[Merkley 2008] Merkley, E.D.; Bernard, B.; Daggett, V. Conformational changes below the Tm: molecular dynamics studies of the thermal pretransition of ribonuclease A (2008), Biochemistry, 47, 880-892.
[Wang 2006a] Wang, S.; Li, H. Radical scavenging activity of ribonuclease inhibitor from cow placenta (2006), Biochemistry (Moscow), 71, 520-524.
[Font 2006a] Font, J.; Benito, A.; Torrent, J.; Lange, R.; Ribo, M.; Vilanova, M. Pressure- and temperature-induced unfolding studies: thermodynamics of core hydrophobicity and packing of ribonuclease A (2006), Biol. Chem., 387, 285-296.
[Leonidas 2006] Leonidas, D.D.; Maiti, T.K.; Samanta, A.; Dasgupta, S.; Pathak, T.; Zographos, S.E.; Oikonomakos, N.G. The binding of 3-N-piperidine-4-carboxyl-3-deoxy-ara-uridine to ribonuclease A in the crystal (2006), Bioorg. Med. Chem., 14, 6055-6064.
[Polydoridis 2007] Polydoridis, S.; Leonidas, D.D.; Oikonomakos, N.G.; Archontis, G. Recognition of ribonuclease a by 3-5-pyrophosphate-linked dinucleotide inhibitors: a molecular dynamics/continuum electrostatics analysis (2007), Biophys. J., 92, 1659-1672.
[Noronha 2007] Noronha, M.; Lima, J.C.; Paci, E.; Santos, H.; Macanita, A.L. Tracking local conformational changes of ribonuclease A using picosecond time-resolved fluorescence of the six tyrosine residues (2007), Biophys. J., 92, 4401-4414.
[Cozza 2008] Cozza, G.; Moro, S.; Gotte, G. Elucidation of the ribonuclease A aggregation process mediated by 3D domain swapping: a computational approach reveals possible new multimeric structures (2008), Biopolymers, 89, 26-39.
[Johnson 2006] Johnson, R.J.; Lin, S.R.; Raines, R.T. A ribonuclease zymogen activated by the NS3 protease of the hepatitis C virus (2006), FEBS J., 273, 5457-5465.
[Tan 2007b] Tan, C.J.; Tong, Y.W. The effect of protein structural conformation on nanoparticle molecular imprinting of ribonuclease A using miniemulsion polymerization (2007), Langmuir, 23, 2722-2730.
[Schnell 2006] Schnell, C.; Scharnagl, C.; Friedrich, J. Hole burning spectroscopy of ribonuclease A (2006), Phys. Chem. Chem. Phys., 8, 1315-1320.
[Zhang 2006] Zhang, J.; He, H.W.; Wang, Q.; Yan, Y.B. Sequential events in ribonuclease A thermal unfolding characterized by two-dimensional infrared correlation spectroscopy (2006), Protein Pept. Lett., 13, 33-40.
[Younus 2006] Younus, H.; Ulbrich-Hofmann, R.; Saleemuddin, M. Inhibition of pancreatic ribonuclease A aggregation by antibodies raised against the native enzyme and its N-terminal dodecapeptide (2006), Protein Pept. Lett., 13, 673-677.
[Simons 2007] Simons, B.L.; Kaplan, H.; Fournier, S.M.; Cyr, T.; Hefford, M.A. A novel cross-linked RNase A dimer with enhanced enzymatic properties (2007), Proteins, 66, 183-195.
[Pradeep 2007] Pradeep, L.; Kurinov, I.; Ealick, S.E.; Scheraga, H.A. Implementation of a k/k(0) method to identify long-range structure in transition states during conformational folding/unfolding of proteins (2007), Structure, 15, 1178-1189.
[Wang 2006b] Wang, L.; Wu, Y.; Meersman, F. Clarification of the thermally-induced pretransition of ribonuclease A in solution by principal component analysis and two-dimensional correlation infrared spectroscopy (2006), Vib. Spectrosc., 42, 201-205.
[Yagi 2009] Yagi, D.; Yamada, T.; Kurihara, K.; Ohnishi, Y.; Yamashita, M.; Tamada, T.; Tanaka, I.; Kuroki, R.; Niimura, N. A neutron crystallographic analysis of phosphate-free ribonuclease A at 1.7 A resolution (2009), Acta Crystallogr. Sect. D, 65, 892-899.
[Tsirkone 2009] Tsirkone, V.G.; Dossi, K.; Drakou, C.; Zographos, S.E.; Kontou, M.; Leonidas, D.D. Inhibitor design for ribonuclease A: the binding of two 5-phosphate uridine analogues (2009), Acta Crystallogr. Sect. F, 65, 671-677.
[Larson 2010] Larson, S.B.; Day, J.S.; Nguyen, C.; Cudney, R.; McPherson, A. Structure of bovine pancreatic ribonuclease complexed with uridine 5-monophosphate at 1.60 A resolution (2010), Acta Crystallogr. Sect. F, 66, 113-120.
[Allgaier 2010] Allgaier, S.; Weiland, N.; Hamad, I.; Kempken, F. Expression of ribonuclease A and ribonuclease N1 in the filamentous fungus Neurospora crassa (2010), Appl. Microbiol. Biotechnol., 85, 1041-1049.
[Pearce 2009] Pearce, F.G.; Griffin, M.D.; Gerrard, J.A. Does domain swapping improve the stability of RNase A? (2009), Biochem. Biophys. Res. Commun., 382, 114-118.
[Pecher 2009] Pecher, P.; Arnold, U. The effect of additional disulfide bonds on the stability and folding of ribonuclease A (2009), Biophys. Chem., 141, 21-28.
[Vila 2009] Vila, R.; Benito, A.; Ribo, M.; Vilanova, M. Mapping the stability clusters in bovine pancreatic ribonuclease A (2009), Biopolymers, 91, 1038-1047.
[Holloway 2009] Holloway, D.E.; Chavali, G.B.; Leonidas, D.D.; Baker, M.D.; Acharya, K.R. Influence of naturally-occurring 5’-pyrophosphate-linked substituents on the binding of adenylic inhibitors to ribonuclease a: an X-ray crystallographic study (2009), Biopolymers, 91, 995-1008.
[Lopez-Alonso 2010] Lopez-Alonso, J.P.; Bruix, M.; Font, J.; Ribo, M.; Vilanova, M.; Jimenez, M.A.; Santoro, J.; Gonzalez, C.; Laurents, D.V. NMR spectroscopy reveals that RNase A is chiefly denatured in 40% acetic acid: implications for oligomer formation by 3D domain swapping (2010), J. Am. Chem. Soc., 132, 1621-1630.
[Day 2009] Day, I.J.; Maeda, K.; Paisley, H.J.; Mok, K.H.; Hore, P.J. Refolding of ribonuclease A monitored by real-time photo-CIDNP NMR spectroscopy (2009), J. Biomol. NMR, 44, 77-86.
[Samanta 2009] Samanta, A.; Leonidas, D.D.; Dasgupta, S.; Pathak, T.; Zographos, S.E.; Oikonomakos, N.G. Morpholino, piperidino, and pyrrolidino derivatives of pyrimidine nucleosides as inhibitors of ribonuclease A: synthesis, biochemical, and crystallographic evaluation (2009), J. Med. Chem., 52, 932-942.
[Dechene 2009] Dechene, M.; Wink, G.; Smith, M.; Swartz, P.; Mattos, C. Multiple solvent crystal structures of ribonuclease A: an assessment of the method (2009), Proteins, 76, 861-881.
[Kurpiewska 2009] Kurpiewska, K.; Font, J.; Ribo, M.; Vilanova, M.; Lewi?ski, K. X-ray crystallographic studies of RNase A variants engineered at the most destabilizing positions of the main hydrophobic core: further insight into protein stability (2009), Proteins, 77, 658-669.
[Vottariello 2010] Vottariello, F.; Costanzo, C.; Gotte, G.; Libonati, M. Zero-length dimers of ribonuclease A: further characterization and no evidence of cytotoxicity (2010), Bioconjug. Chem., 21, 635-645.
[Debnath 2010] Debnath, J.; Dasgupta, S.; Pathak, T. Comparative inhibitory activity of 3- and 5-functionalized nucleosides on ribonuclease A (2010), Bioorg. Med. Chem., 18, 8257-8263.
[Samanta 2011] Samanta, A.; Dasgupta, S.; Pathak, T. 5'-modified pyrimidine nucleosides as inhibitors of ribonuclease A (2011), Bioorg. Med. Chem., 19, 2478-2484.
[Graham 2011] Graham, D.; Greminger, J. On the information expressed in enzyme structure: more lessons from ribonuclease A (2011), Mol. Divers., 15, 769-779.
[Doucet 2010] Doucet, N.; Jayasundera, T.; Simonovic, M.; Loria, J. The crystal structure of ribonuclease a in complex with thymidine-3'-monophosphate provides further insight into ligand binding (2010), Proteins, 78, 2459-2468.
[Fiorini 2014] Fiorini, C.; Gotte, G.; Donnarumma, F.; Picone, D.; Donadelli, M. Bovine seminal ribonuclease triggers Beclin1-mediated autophagic cell death in pancreatic cancer cells (2014), Biochim. Biophys. Acta, 1843, 976-984.
[Merlino 2012] Merlino, A.; Picone, D.; Ercole, C.; Balsamo, A.; Sica, F. Chain termini cross-talk in the swapping process of bovine pancreatic ribonuclease (2012), Biochimie, 94, 1108-1118.
[Tomita 2012] Tomita, S.; Nagasaki, Y.; Shiraki, K. Different mechanisms of action of poly(ethylene glycol) and arginine on thermal inactivation of lysozyme and ribonuclease A (2012), Biotechnol. Bioeng., 109, 2543-2552.
[Gagne 2013] Gagne, D.; Doucet, N. Structural and functional importance of local and global conformational fluctuations in the RNase A superfamily (2013), FEBS J., 280, 5596-5607.
[Amiri 2012] Amiri, R.; Bordbar, A.K.; Laurents, D.V.; Khosropour, A.R.; Mohammadpoor-Baltork, I. Thermal stability and enzymatic activity of RNase A in the presence of cationic gemini surfactants (2012), Int. J. Biol. Macromol., 50, 1151-1157.
[Sakaue 2017] Sakaue, H.; Kinouchi, T.; Fujii, N.; Fujii, N.; Takata, T. Isomeric replacement of a single aspartic acid induces a marked change in protein function the example of ribonuclease A (2017), ACS Omega, 2, 260-267 .
[Kurpiewska 2016] Kurpiewska, K.; Dziubek, K.; Katrusiak, A.; Font, J.; Ribo, M.; Vilanova, M.; Lewinski, K. Structural investigation of ribonuclease A conformational preferences using high pressure protein crystallography (2016), Chem. Phys., 468, 53-62 .
[Picone 2015] Picone, D.; Donnarumma, F.; Ferraro, G.; Russo Krauss, I.; Fagagnini, A.; Gotte, G.; Merlino, A. Platinated oligomers of bovine pancreatic ribonuclease Structure and stability (2015), J. Inorg. Biochem., 146, 37-43 .